A KEGG ortholog group

## Pathways
  Two-component system (map02020)
  Biofilm formation - Pseudomonas aeruginosa (map02025)

## Functional classification
  KEGG Orthology (KO) > Brite Hierarchies > Protein families: signaling and cellular processes > Secretion system
  KEGG Orthology (KO) > Brite Hierarchies > Protein families: signaling and cellular processes > Bacterial motility proteins
  Secretion system > Type II secretion system > Pilin secretion/fimbrial assembly protein
  Bacterial motility proteins > Pilus system > Twitching motility proteins

Name of this ortholog: twitching motility protein PilJ
KEGG ortholog K02660
Symbol: pilJ

## Genes in model organisms
  Pseudomonas aeruginosa PAO1: pilJ
  Synechocystis sp. PCC 6803: pilJ, mcpA

## Cross-references
  COG: COG0840

## References
  Chung YH et al. ctr1, a gene involved in a signal transduction pathway of the gliding motility in the cyanobacterium Synechocystis sp. PCC 6803. FEBS Lett 492:33-8 (2001) PMID:11248232 [Synechocystis]
  Whitchurch CB et al. Characterization of a complex chemosensory signal transduction system which controls twitching motility in Pseudomonas aeruginosa. Mol Microbiol 52:873-93 (2004) PMID:15101991 [Pseudomonas]
  Darzins A. Characterization of a Pseudomonas aeruginosa gene cluster involved in pilus biosynthesis and twitching motility: sequence similarity to the chemotaxis proteins of enterics and the gliding bacterium Myxococcus xanthus. Mol Microbiol 11:137-53 (1994) PMID:7908398
